MirhakkakSchaeuble2021 - a Candida albicans genome-scale metabolic model reconstruction (BioModels MODEL2110210002): Reactions with no subsystem (part 5 of 17)
Organism: Candida albicans
3082 reactions and 770 genes.

- L-glutamate + 2-Oxoadipate <-> 2-oxoglutarate + L-2-aminoadipate in the cytosol. r0018YCM606R01939, encoded by ARO8 [CAALFM_C200340CA].
- NADPH + 2-oxoglutarate + NH3 -> H2O + NADP(+) + L-glutamate in the cytosol. r0471YCM606R00248, encoded by GDH3 [CAALFM_C406120WA].
- NADP(+) + L-arogenate <-> NADPH + CO2 + L-tyrosine in the cytosol. L-arogenate:NADP+ oxidoreductase, no gene assigned.
- 7 ATP + 4 transfer RNA + 6 L-tyrosine -> 2 H2O + 8 diphosphate + AMP + 6 L-tyrosyl-tRNA(Tyr) in the cytosol. r960AORYZAE, encoded by CAALFM_C601050WA or TYS1 [CAALFM_C402980WA].
- ATP + L-tyrosine + detyrosinated alpha-tubulin <-> ADP + phosphate + alpha-tubulin in the cytosol. alpha-tubulin:L-tyrosine ligase (ADP-forming), no gene assigned.
- L-tyrosine + betalamate <-> H2O + portulacaxanthin II in the cytosol. R08825, no gene assigned.
- oxygen + 2 portulacaxanthin II <-> dopaxanthin + Dopaxanthin quinone in the cytosol. portulacaxanthin-II,dopaxanthin:oxygen oxidoreductase, no gene assigned.
- L-dopa + betalamate <-> H2O + dopaxanthin in the cytosol. R08827, no gene assigned.
- L-tyrosine -> CO2 + tyramine in the cytosol. L-tyrosine carboxy-lyase (tyramine-forming), no gene assigned.
- H2O + oxygen + tyramine -> H2O2 + NH3 + (4-hydroxyphenyl)acetaldehyde in the cytosol. Tyramine:oxygen oxidoreductase(deaminating)(flavin-containing), encoded by AMO1 [CAALFM_C203120WA] or AMO2 [CAALFM_C206700WA].
- NAD(+) + tyrosol <-> NADH + (4-hydroxyphenyl)acetaldehyde in the cytosol. 4-Hydroxyphenylethanol:NAD+ oxidoreductase, no gene assigned.
- H2O + NADP(+) + (4-hydroxyphenyl)acetaldehyde -> NADPH + 4-hydroxyphenylacetate in the cytosol. 4-Hydroxyphenylacetaldehyde:NADP+ oxidoreductase, encoded by CAALFM_CR04870CA.
- oxygen + 2 3-(4-hydroxyphenyl)pyruvate <-> 2 CO2 + 2 4-hydroxyphenylacetate in the cytosol. 4-hydroxyphenylpyruvate:oxygen oxidoreductase (decarboxylating), no gene assigned.
- H2O + NAD(+) + (4-hydroxyphenyl)acetaldehyde -> NADH + 4-hydroxyphenylacetate in the cytosol. 4-Hydroxyphenylacetaldehyde:NAD+ oxidoreductase, encoded by CAALFM_CR04870CA.
- H2O + tyramine <-> dopamine in the cytosol. RXN9978MetaCyc, no gene assigned.
- oxygen + L-ascorbate + dopamine -> H2O + (R)-noradrenaline + L-dehydro-ascorbate in the cytosol. 3,4-dihydroxyphenetylamine,ascorbate:oxygen oxidoreductase (beta-hydroxylating), no gene assigned.
- H2O + oxygen + (R)-noradrenaline -> H2O2 + NH3 + 3,4-dihydroxyphenylglycolaldehyde in the cytosol. 4-[(1R)-2-Amino-1-hydroxyethyl]-1,2-benzenediol:oxygen oxidoreductase(deaminating)(flavin-containing), no gene assigned.
- NADH + 3,4-dihydroxyphenylglycolaldehyde -> NAD(+) + 3,4-dihydroxyphenylglycol in the cytosol. 3,4-Dihydroxyphenylethyleneglycol:NAD+ oxidoreductase, encoded by ADH2 [CAALFM_C108330CA] or ADH1 [CAALFM_C505050WA].
- NAD(+) + (24R)-cholest-5-ene-3beta,7alpha,24-triol <-> NADH + 7alpha,24-Dihydroxy-4-cholesten-3-one in the cytosol. (24S)-cholest-5-ene-3beta,7alpha,24-triol:NAD+ 3-oxidoreductase, no gene assigned.
- NAD(+) + (r)-3-hydroxyicosanoyl-coa -> NADH + 3-oxoicosanoyl-CoA in the cytosol. ry136YCM606, no gene assigned.
- CoA + 3-oxoicosanoyl-CoA -> acetyl-CoA + stearoyl-CoA in the cytosol. ry148YCM606, encoded by POT1-2 [CAALFM_C200780WA] or FOX3 [CAALFM_C301460CA] or POT1 [CAALFM_CR00150CA].
- H2O + 5 CoA + 2 delta2,5-3,4,4-trimethylpimelyl-CoA <-> 4 acetyl-CoA + 3 isobutyryl-CoA in the cytosol. RXN13045MetaCyc, no gene assigned.
- H2O + acetyl-CoA + 2-oxohexa-4,5-cyclopropyl-5-enoate <-> CoA + 3-hydroxy-3-carboxy-4,5-cyclopropylhex-5-enoate in the cytosol. RXN9171MetaCyc, no gene assigned.
- 3-hydroxy-3-carboxy-4,5-cyclopropylhex-5-enoate <-> 2-hydroxy-3-carboxy-4,5-cyclopropylhex-5-enoate in the cytosol. RXN9172MetaCyc, no gene assigned.
- 2-hydroxy-3-carboxy-4,5-cyclopropylhex-5-enoate <-> 2-oxo-3-carboxy-4,5-cyclopropylhex-5-enoate in the cytosol. RXN9173MetaCyc, no gene assigned.
- 2-oxo-3-carboxy-4,5-cyclopropylhex-5-enoate <-> CO2 + beta-methylenecyclopropyl pyruvate in the cytosol. RXN9174MetaCyc, no gene assigned.
- L-alanine + beta-methylenecyclopropyl pyruvate <-> pyruvate + hypoglycin A in the cytosol. beta-methylenecyclopropyl-pyruvate aminotransferase, no gene assigned.
- pyruvate -> CO2 + acetaldehyde in the cytosol. r0959YCM606R00224, encoded by PDC11 [CAALFM_C406570CA].
- NADPH + acetaldehyde -> NADP(+) + ethanol in the cytosol. R120ANIGERR00746, encoded by ADH1 [CAALFM_C505050WA] or CAALFM_C602480WA.
- NADP(+) + 1-indanol -> NADPH + 1H-Inden-1-one, 2,3-dihydro- in the cytosol. Indan-1-ol:NADP+ 1-oxidoreductase, no gene assigned.
- NADP(+) + 7alpha-hydroxy-5beta-cholestan-3-one <-> NADPH + 7alpha-hydroxycholest-4-en-3-one in the cytosol. 7alpha-Hydroxy-5beta-cholestan-3-one:NADP+ delta4-oxidoreductase, no gene assigned.
- NAD(+) + 7alpha-hydroxycholesterol <-> NADH + 7alpha-hydroxycholest-4-en-3-one in the cytosol. 7alpha-Hydroxycholesterol:NAD+ 3-oxidoreductase, no gene assigned.
- NADP(+) + 7alpha-hydroxycholesterol <-> NADPH + 7alpha-hydroxycholest-4-en-3-one in the cytosol. Cholest-5-ene-3beta,7alpha-diol:NAD+ 3-oxidoreductase, no gene assigned.
- NADPH + progesterone <-> NADP(+) + 5-beta-pregnan-3,20 dione in the cytosol. 3-Oxo-5beta-steroid:NADP+ delta4-oxidoreductase;; 3-Oxo-5beta-steroid: (acceptor) delta4-oxidoreductase, no gene assigned.
- NADPH + oxygen + 1-Nitronaphthalene <-> H2O + NADP(+) + 1-Nitronaphthalene-5,6-oxide in the cytosol. 1-nitronaphthalene, NADPH:oxygen oxidoreductase (RH-hydroxylating or -epoxidizing), encoded by (COQ6 [CAALFM_C103550CA] and CAALFM_C501290CA) or (DIT2 [CAALFM_CR04630CA] and DIT1 [CAALFM_CR04640WA]).
- NADP(+) + Hg0 <-> NADPH + Hg2+ in the cytosol. Hg:NADP+ oxidoreductase, no gene assigned.
- NADPH + oxygen + 1-Nitronaphthalene <-> H2O + NADP(+) + 1-Nitronaphthalene-7,8-oxide in the cytosol. 1-nitronaphthalene, NADPH:oxygen oxidoreductase (RH-hydroxylating or -epoxidizing), encoded by (COQ6 [CAALFM_C103550CA] and CAALFM_C501290CA) or (DIT2 [CAALFM_CR04630CA] and DIT1 [CAALFM_CR04640WA]).
- 2 H2O + NADP(+) + salutaridine <-> NADPH + oxygen + (R)-reticuline in the cytosol. (R)-reticuline, NADPH:oxygen oxidoreductase (C-C phenol-coupling), no gene assigned.
- NADPH + Tetrahydrogeranylgeranyl diphosphate <-> NADP(+) + phytyl diphosphate in the cytosol. phytyl-diphosphate:NADP+ oxidoreductase, encoded by DUS4 [CAALFM_C500290WA].
- NADP(+) + 5alpha-Pregnan-20alpha-ol-3-one <-> NADPH + 5-alpha-pregnane-3,20-dione in the cytosol. 5alpha-pregnan-20alpha-ol-3-one:NADP+ 20-oxidoreductase, no gene assigned.
- NADP(+) + 5-alpha-pregnane-3,20-dione <-> NADPH + progesterone in the cytosol. 5alpha-pregnane-3,20-dione:NADP+ delta4-oxidoreductase, no gene assigned.
- NAD(+) + pregnenolone <-> NADH + progesterone in the cytosol. Pregnenolone:NAD+ 3-oxidoreductase, no gene assigned.
- NADH + progesterone -> NAD(+) + 20alpha-Hydroxy-4-pregnen-3-one in the cytosol. 20alpha-Hydroxy-4-pregnen-3-one:NAD+ 20-oxidoreductase, no gene assigned.
- H2O + NAD(+) + geranial -> NADH + geranate in the cytosol. geranial:NAD+ oxidoreductase, no gene assigned.
- CoA + geranate <-> H2O + trans-Geranyl-CoA in the cytosol. rxn07886, no gene assigned.
- trans-Geranyl-CoA <-> cis-geranyl-CoA in the cytosol. rxn07887, no gene assigned.
- ATP + bicarbonate + cis-geranyl-CoA <-> ADP + phosphate + 3-(4-methylpent-3-en-1-yl)-pent-2-enedioyl-CoA in the cytosol. geranoyl-CoA:carbon-dioxide ligase (ADP-forming), no gene assigned.
- 3-hydroxy-3-(4-methylpent-3-en-1-yl)glutaryl-CoA <-> H2O + 3-(4-methylpent-3-en-1-yl)-pent-2-enedioyl-CoA in the cytosol. 3-(4-methylpent-3-en-1-yl)-pent-2-enedioyl-CoA hydro-lyase, no gene assigned.
- NAD(+) + dehydroepiandrosterone <-> NADH + 5-Androstene-3,17-dione in the cytosol. RXN66342MetaCyc, no gene assigned.
- 5-Androstene-3,17-dione <-> androst-4-ene-3,17-dione in the cytosol. 5-androstene-3,17-dione delta5-delta4-isomerase, no gene assigned.
- NADH + androst-4-ene-3,17-dione -> NAD(+) + dehydroepiandrosterone in the cytosol. 3beta-Hydroxyandrost-5-en-17-one:NAD+ 3-oxidoreductase/delta5-delta-4 isomerase, no gene assigned.
- NAD(+) + 3-oxo-24-ethyl-26-hydroxy-cholest-4-ene <-> NADH + 3-oxo-24-ethyl-26-al-cholest-4-ene in the cytosol. RXN12787MetaCyc, no gene assigned.
- H2O + NAD(+) + 3-oxo-24-ethyl-26-al-cholest-4-ene <-> NADH + 3-oxo-24-ethyl-cholest-4-en-26-oate in the cytosol. RXN12786MetaCyc, no gene assigned.
- ATP + CoA + 3-oxo-24-ethyl-cholest-4-en-26-oate <-> diphosphate + AMP + 3-oxo-24-ethyl-cholest-4-en-26-oyl-CoA in the cytosol. RXN12785MetaCyc, no gene assigned.
- H2O + NAD(+) + D-Lactaldehyde <-> NADH + (S)-lactate in the cytosol. r969AORYZAE, encoded by CAALFM_C100410CA or ALD5 [CAALFM_C202970CA] or CAALFM_C702010CA.
- oxygen + (S)-lactate -> H2O + CO2 + acetate in the cytosol. (S)-lactate:oxygen 2-oxidoreductase (decarboxylating), no gene assigned.
- 3-hydroxy-3-(4-methylpent-3-en-1-yl)glutaryl-CoA <-> acetate + 7-methyl-3-oxooct-6-enoyl-CoA in the cytosol. 3-hydroxy-3-(4-methylpent-3-en-1-yl)glutaryl-CoA acetate-lyase (7-methyl-3-oxooct-6-enoyl-CoA-forming), no gene assigned.
- acetate + succinyl-CoA -> acetyl-CoA + succinate in the cytosol. ry1901YCM606, encoded by ACH1 [CAALFM_C502000CA].
- 2 B00002 + 3 acetyl-CoA + 2 Acyl-carrier protein -> H2O + 3 CoA + 2 Acyl-[acp] in the cytosol. R602ANIGER, encoded by FAS1 [CAALFM_C500190CA].
- 2 B00002 + 2 H2O + 3 Glycerone phosphate + Acyl-[acp] -> Acyl-carrier protein + 3 Acylglycerone phosphate in the cytosol. r0291iAL1006, encoded by SCT2 [CAALFM_C202890WA] or SCT1 [CAALFM_C300820WA].
- Acyl-carrier protein + UDP-2,3-bis[O-(3R)-3-hydroxymyristoyl]-alpha-D-glucosamine -> (3R)-3-Hydroxytetradecanoyl-[acyl-carrier protein] + UDP-3-O-(3-hydroxymyristoyl)-alpha-D-glucosamine in the cytosol. (3R)-3-hydroxymyristoyl-[acyl-carrier protein]:UDP-3-O-[(3R)-3-hydroxymyristoyl]-alpha-D-glucosamine N-acetyltransferase, no gene assigned.
- (3R)-3-Hydroxytetradecanoyl-[acyl-carrier protein] <-> H2O + trans-Tetradec-2-enoyl-[acp] in the cytosol. r1225AORYZAER04568, encoded by (FAS1 [CAALFM_C500190CA] and FAS2 [CAALFM_C304830CA]) or CAALFM_CR04240CA.
- NADPH + trans-Tetradec-2-enoyl-[acp] -> NADP(+) + Tetradecanoyl-[acp] in the cytosol. r1227AORYZAER04967, encoded by FAS1 [CAALFM_C500190CA] and FAS2 [CAALFM_C304830CA].
- NADPH + 3-oxodecanoyl-[acp] <-> NADP(+) + (3R)-3-Hydroxydecanoyl-[acyl-carrier protein] in the cytosol. R619ANIGERR04534, encoded by (FAS1 [CAALFM_C500190CA] and FAS2 [CAALFM_C304830CA]) or CAALFM_CR04240CA or CAALFM_CR00710CA.
- NADP(+) + (R)-pantolactone <-> NADPH + 2-dehydropantolactone in the cytosol. (R)-pantolactone:NADP+ oxidoreductase, no gene assigned.
- NADP(+) + 3-oxo-2-(cis-2'-pentenyl)-cyclopentane-1-octanoate <-> NADPH + 12-oxo-cis-10,15-phytodienoate in the cytosol. 8-[(1R,2R)-3-oxo-2-{(Z)-pent-2-enyl}cyclopentyl]octanoate:NADP+ 4-oxidoreductase, no gene assigned.
- 12,13(S)-epoxylinolenate <-> 12-oxo-cis-10,15-phytodienoate in the cytosol. (9Z)-(13S)-12,13-Epoxyoctadeca-9,11,15-trienoate isomerase, no gene assigned.
- NADPH + GDP-4-dehydro-6-deoxy-alpha-D-mannose <-> NADP(+) + GDP-beta-L-fucose in the cytosol. N146146146271RXNMetaCyc, no gene assigned.
- NADP(+) + L-gulono-1,4-lactone <-> NADPH + D-Glucurone in the cytosol. L-Gulono-1,4-lactone:NADP+ 1-oxidoreductase, no gene assigned.
- 2 H2O + NAD(+) + D-Glucurone -> NADH + D-glucarate in the cytosol. D-Glucuronolactone:NAD+ oxidoreductase, encoded by CAALFM_C100410CA or ALD5 [CAALFM_C202970CA] or CAALFM_C702010CA.
- NADP(+) + 17-beta-hydroxyandrostan-3-one <-> NADPH + testosterone in the cytosol. 5beta-dihydrotestosterone:NADP+ 4,5-oxidoreductase, no gene assigned.
- UDP-alpha-D-glucuronate + testosterone <-> UDP + Testosterone 17beta-(beta-D-glucuronide) in the cytosol. 17beta-hydroxysteroid UDP-glucuronosyltransferase, no gene assigned.
- NADH + testosterone <-> NAD(+) + 3beta,17beta-Dihydroxy-5-androstene in the cytosol. Testosterone delta5-delat4-isomerase;; Androst-5-ene-3beta,17beta-diol:NAD+ 3-oxidoreductase, no gene assigned.
- NAD(+) + (r)-3-hydroxyhexanoyl-coa -> NADH + 3-oxohexanoyl-CoA in the cytosol. ry134YCM606, no gene assigned.
- NADH + 3-oxohexanoyl-CoA -> NAD(+) + 3-hydroxyhexanoyl-CoA in the cytosol. (S)-Hydroxyhexanoyl-CoA:NAD+ oxidoreductase, no gene assigned.
- H2O + NAD(+) + (S)-lactaldehyde -> NADH + (S)-lactate in the cytosol. r0696YCM606R01446, no gene assigned.
- 2 Ferricytochrome c + (S)-lactate -> pyruvate + 2 Ferrocytochrome c in the cytosol. r0004YCM606R00196, encoded by CYB2 [CAALFM_C113630WA].
- pyruvate + D-glyceraldehyde 3-phosphate <-> CO2 + 1-deoxy-D-xylulose 5-phosphate in the cytosol. 1-Deoxy-D-xylulose-5-phosphate pyruvate-lyase (carboxylating), no gene assigned.
- pyruvate + L-phenylalanine <-> L-alanine + keto-phenylpyruvate in the cytosol. r2117YCM606R00694, encoded by AAT22 [CAALFM_C401200CA] or AAT21 [CAALFM_CR07620WA] or ARO8 [CAALFM_C200340CA] or HIS5 [CAALFM_C400650WA].
- H2O + UDP-N-acetylmuramoyl-L-alanyl-D-gamma-glutamyl-meso-2,6-diaminoheptanedioate-D-alanine <-> L-alanine + UDP-N-acetylmuramoyl-L-alanyl-D-gamma-glutamyl-meso-2,6-diaminopimelate in the cytosol. L,D-carboxypeptidase, no gene assigned.
- pyruvate + (R)-3-amino-2-methylpropanoate <-> L-alanine + (S)-Methylmalonate semialdehyde in the cytosol. N24664614640RXNMetaCyc, no gene assigned.
- glyoxylate + L-alanine -> pyruvate + glycine in the cytosol. r0156YCM606R00369, no gene assigned.
- H2O + L-cystine <-> pyruvate + NH3 + thiocysteine in the cytosol. L-Cystine Lysteine-lyase (deaminating), encoded by CAALFM_C200390CA or CYS3 [CAALFM_CR08340WA].
- pyruvate + salicylaldehyde <-> H2O + trans-O-hydroxybenzylidenepyruvate in the cytosol. (3E)-4-(2-hydroxyphenyl)-2-oxobut-3-enoate hydro-lyase, no gene assigned.
- pyruvate + 2-oxobutanoate <-> CO2 + 2-aceto-2-hydroxy-butanoate in the cytosol. ACETOOHBUTSYNRXNMetaCyc, encoded by ILV2 [CAALFM_C302320WA].
- NADPH + 2-aceto-2-hydroxy-butanoate -> NADP(+) + 2,3-Dihydroxy-3-methylpentanoate in the cytosol. ACETOOHBUTREDUCTOISOMRXNMetaCyc, encoded by ILV5 [CAALFM_C600870CA].
- NADPH + oxygen + (Z)-2-Methylbutanal oxime <-> 2 H2O + NADP(+) + 2-Hydroxy-2-methylbutanenitrile in the cytosol. R10036KEGGR10036, no gene assigned.
- NADP(+) + coniferyl alcohol <-> NADPH + coniferaldehyde in the cytosol. coniferyl alcohol:NADP+ oxidoreductase, no gene assigned.
- H2O + NADP(+) + coniferaldehyde -> NADPH + Ferulic acid in the cytosol. Coniferyl aldehyde:NADP oxidoreductase, no gene assigned.
- H2O + NAD(+) + coniferaldehyde -> NADH + Ferulic acid in the cytosol. Coniferyl aldehyde:NAD oxidoreductase, no gene assigned.
- NADP(+) + L-threo-sphinganine <-> NADPH + 3-dehydrosphinganine in the cytosol. RXN12645MetaCyc, encoded by KSR1 [CAALFM_CR07380CA].
- NADPH + 3-dehydrosphinganine -> NADP(+) + sphinganine (C18) in the cytosol. R932ANIGER, encoded by KSR1 [CAALFM_CR07380CA].
- NADP(+) + 2-Dehydro-L-idonate <-> NADPH + 2,5-didehydro-D-gluconate in the cytosol. 2-dehydro-L-idonate:NADP+ 5-oxidoreductase, no gene assigned.
- NADP(+) + 5beta-androstane-3,17-dione <-> NADPH + androst-4-ene-3,17-dione in the cytosol. 5beta-androstane-3,17-dione:NADP+ 4,5-oxidoreductase, no gene assigned.
- NADH + androst-4-ene-3,17-dione -> NAD(+) + testosterone in the cytosol. Testosterone:NAD+ 17-oxidoreductase, no gene assigned.
- NAD(+) + beta-methyl-D-malate <-> NADH + methyloxaloacetate in the cytosol. RXN14121MetaCyc, no gene assigned.
- methyloxaloacetate -> CO2 + 2-oxobutanoate in the cytosol. methyloxaloacetate carboxy-lyase (2-oxobutanoate-forming), no gene assigned.
- H2O + 2-aminobutyrate <-> 2-oxobutanoate + NH3 in the cytosol. RXN14033MetaCyc, no gene assigned.
- H2O + selenomethionine <-> 2-oxobutanoate + NH3 + Methaneselenol in the cytosol. Selenomethionine methanethiol-lyase (deaminating), encoded by CYS3 [CAALFM_CR08340WA].
- H2O + L-selenocystathionine <-> 2-oxobutanoate + NH3 + selenocysteine in the cytosol. Selenocystathionine Lysteine-lyase (deaminating), encoded by CYS3 [CAALFM_CR08340WA].
- NADH + 2-oxobutanoate -> NAD(+) + 2-Hydroxybutanoic acid in the cytosol. 2-Hydroxybutyrate:NAD+ oxidoreductase, no gene assigned.
- H2O + NAD(+) + glutarate semialdehyde <-> NADH + glutarate in the cytosol. glutarate-semialdehyde:NAD+ oxidoreductase, encoded by UGA2 [CAALFM_C101810CA] or CAALFM_C303470WA.
- H2O + NAD(+) -> AMP + NMN in the cytosol. r0764YCM606R00103, encoded by CAALFM_C602410WA.
- H2O + NMN -> D-ribose 5-phosphate + nicotinamide in the cytosol. R596ANIGERR01270, no gene assigned.
- D-ribose 5-phosphate <-> alpha-D-ribose 1-phosphate in the cytosol. R162ANIGERR01057, encoded by CAALFM_C307490WA or PGM2 [CAALFM_CR02820WA].
- phosphate + guanosine <-> guanine + alpha-D-ribose 1-phosphate in the cytosol. r0949YCM606R02147, encoded by PNP1 [CAALFM_C303180CA].
- phosphate + 2'-deoxyguanosine <-> guanine + 2-Deoxy-D-ribose 1-phosphate in the cytosol. r0947YCM606R01969, encoded by PNP1 [CAALFM_C303180CA].
- phosphate + 2'-deoxyguanosine <-> guanine + 2'-deoxy-alpha-D-ribose 1-phosphate in the cytosol. DEOXYGUANPHOSPHORRXNMetaCyc, encoded by PNP1 [CAALFM_C303180CA].
- H2O + guanine -> xanthine + NH3 in the cytosol. r0526YCM606R01676, encoded by CAALFM_C700870WA.
- 5-phospho-alpha-D-ribose 1-diphosphate + xanthine -> diphosphate + Xanthosine 5'-phosphate in the cytosol. r1091YCM606R02142, encoded by HPT1 [CAALFM_C202740CA].
- H2O + Xanthosine 5'-phosphate -> phosphate + xanthosine in the cytosol. r1620YCM606R02719, encoded by PHO100 [CAALFM_C107430WA].
- H2O + xanthosine -> D-ribose + xanthine in the cytosol. RXN0363MetaCyc, no gene assigned.
- D-ribose <-> D-ribulose in the cytosol. D-ribose aldose-ketose-isomerase, no gene assigned.
- NADH + D-ribulose -> NAD(+) + D-arabinitol in the cytosol. D-arabinitol:NAD+ 2-oxidoreductase (D-ribulose-forming), encoded by ARD [CAALFM_C600150WA].
- NAD(+) + (1R,2R,4S)-limonene-1,2-diol <-> NADH + (1S,4R)-1-hydroxymenth-8-en-2-one in the cytosol. (1R,2R,4S)-menth-8-ene-1,2-diol:NAD+ 2-oxidoreductase, no gene assigned.
- NADH + D-proline <-> NAD(+) + 5-aminopentanoate in the cytosol. D-proline reductase, no gene assigned.
- NADH + oxygen + 2-Hydroxymethylnaphthalene <-> NAD(+) + cis-1,2-Dihydroxy-1,2-dihydro-7-hydroxymethylnaphthalene in the cytosol. naphthalene,NADH:oxygen oxidoreductase (1,2-hydroxylating), no gene assigned.
- H2O + NAD(+) + D-Lactaldehyde -> NADH + (R)-lactate in the cytosol. R71ANIGERR01735, no gene assigned.
- 2 Ferricytochrome c + (R)-lactate -> pyruvate + 2 Ferrocytochrome c in the cytosol. r0001YCM606R00197, encoded by CAALFM_C100630WA or DLD1 [CAALFM_C202980CA] or DLD2 [CAALFM_C307360WA].
- ATP + pyruvate + bicarbonate -> ADP + phosphate + oxaloacetate in the cytosol. r0958YCM606R00344, encoded by PYC2 [CAALFM_C403940CA].
- NADPH + oxaloacetate -> NADP(+) + (S)-malate in the cytosol. (S)-Malate:NADP+ oxidoreductase, no gene assigned.
- NADPH + oxygen + (-)-isodihydrocarvone <-> H2O + NADP(+) + (4S,7R)-4-isopropenyl-7-methyloxepan-2-one in the cytosol. NADPH:oxygen oxidoreductase, no gene assigned.
- NADPH + Enoylglutaryl-[acp] methyl ester <-> NADP(+) + Glutaryl-[acp] methyl ester in the cytosol. glutaryl-[acp]-methyl-ester:NADP+ oxidoreductase, no gene assigned.
- NADPH + oxygen + Benzo[a]pyrene <-> H2O + NADP(+) + Benzo[a]pyrene-7,8-epoxide in the cytosol. Benzpyrene,NADPH:oxygen oxidoreductase (RH-hydroxylating or -epoxidizing), encoded by (COQ6 [CAALFM_C103550CA] and CAALFM_C501290CA) or (DIT2 [CAALFM_CR04630CA] and DIT1 [CAALFM_CR04640WA]).
- NADPH + oxygen + anthranilate <-> NADP(+) + 2,3-dihydroxybenzoate + NH3 in the cytosol. R255ANIGERR00980, no gene assigned.
- NADPH + oxygen + Ifosfamide <-> H2O + NADP(+) + 4-Hydroxyifosfamide in the cytosol. rxn11813, encoded by COQ6 [CAALFM_C103550CA] and CAALFM_C501290CA.
- NADPH + oxygen + aflatoxin B1 <-> H2O + NADP(+) + 2,3-Epoxyaflatoxin B1 in the cytosol. R09408, encoded by (COQ6 [CAALFM_C103550CA] and CAALFM_C501290CA) or (DIT2 [CAALFM_CR04630CA] and DIT1 [CAALFM_CR04640WA]).
- 2 NADPH + 2 oxygen + 8-O-methylsterigmatocystin <-> H2O + 2 NADP(+) + CO2 + Methanol + aflatoxin B1 in the cytosol. 8-O-methylsterigmatocystin monooxygenase, no gene assigned.
- NADPH + oxygen + gibberellin A4 <-> H2O + NADP(+) + gibberellin A1 in the cytosol. gibberellin A4  hydroxylase, no gene assigned.
- NADP(+) + D-ribitol 5-phosphate <-> NADPH + D-ribulose 5-phosphate in the cytosol. D-Ribitol-5-phosphate:NADP+ 2-oxidoreductase, no gene assigned.
- D-ribose 5-phosphate <-> D-ribulose 5-phosphate in the cytosol. R28ANIGERR01056, encoded by RKI1 [CAALFM_C301480CA].
- NADP(+) + salutaridinol <-> NADPH + salutaridine in the cytosol. salutaridinol:NADP+ 7-oxidoreductase, no gene assigned.
- NADPH + (22alpha)-hydroxy-campest-4-en-3-one <-> NADP(+) + (22S,24R)-22-hydroxy-5alpha-ergostan-3-one in the cytosol. 22alpha-hydroxy-5alpha-campestan-3-one:NADP+ delta4-oxidoreductase, no gene assigned.
- NADPH + 5alpha-cholesta-8-en-3-one <-> NADP(+) + 5alpha-Cholest-8-en-3beta-ol in the cytosol. 5alpha-cholesta-8-en-3-one reductase, encoded by ERG27 [CAALFM_CR01140CA].
- NADPH + (R)-3-hydroxy-3-methyl-2-oxopentanoate <-> NADP(+) + (2R,3R)-2,3-dihydroxy-3-methylpentanoate in the cytosol. r0655iAL1006R05068, encoded by ILV5 [CAALFM_C600870CA].
- NADPH + oxygen + [(1R)-2,2,3-trimethyl-5-oxocyclopent-3-enyl]acetyl-CoA <-> H2O + NADP(+) + [(2R)-3,3,4-trimethyl-6-oxo-3,6-dihydro-1H-pyran-2-yl]acetyl-CoA in the cytosol. R546RXNMetaCyc, no gene assigned.
- NADPH + oxygen + Aflatoxin M1 <-> H2O + NADP(+) + Aflatoxin-M1-8,9-epoxide in the cytosol. R09406, encoded by DIT2 [CAALFM_CR04630CA].
- NADP(+) + (3R)-3-Hydroxyacyl-CoA <-> NADPH + 3-Oxoacyl-CoA in the cytosol. (3R)-3-hydroxyacyl-CoA:NADP+ oxidoreductase, no gene assigned.
- CoA + 3-Oxoacyl-CoA -> acetyl-CoA + acyl-CoA in the cytosol. r879ANIDULANSR00391, encoded by POT1-2 [CAALFM_C200780WA] or FOX3 [CAALFM_C301460CA] or POT1 [CAALFM_CR00150CA].
- acetyl-CoA + alpha-D-glucosamine 1-phosphate -> CoA + N-Acetyl-alpha-D-glucosamine 1-phosphate in the cytosol. Acetyl-CoA:D-glucosamine-1-phosphate N-acetyltransferase, no gene assigned.
- H2O + acetyl-CoA -> CoA + acetate in the cytosol. r0111YCM606R00227, encoded by ACH1 [CAALFM_C502000CA].
- ATP + acetate + Acyl-carrier protein -> diphosphate + AMP + Acetyl-[acyl-carrier protein] in the cytosol. acetate:[acyl-carrier-protein] ligase (AMP-forming), no gene assigned.
- Malonyl-[acyl-carrier protein] + Acetyl-[acyl-carrier protein] -> CO2 + Acyl-carrier protein + Acetoacetyl-[acp] in the cytosol. ry4YCM606, encoded by FAS2 [CAALFM_C304830CA].
- Malonyl-[acyl-carrier protein] + Malonyl-[acp] methyl ester <-> CO2 + Acyl-carrier protein + 3-Ketoglutaryl-[acp] methyl ester in the cytosol. malonyl-[acyl-carrier protein]-methyl-ester:malonyl-[acyl-carrier protein]  C-acyltransferase, encoded by FAS2 [CAALFM_C304830CA].
- 3 acyl-CoA + Acyl-carrier protein -> 2 B00002 + 2 H2O + 3 CoA + Acyl-[acp] in the cytosol. r1117iAL1006, encoded by FAS1 [CAALFM_C500190CA].
- 2 B00002 + 2 H2O + 2,3-Dehydroacyl-CoA + 3 2-Acylglycerol <-> CoA + 3 1,2-Diacyl-sn-glycerol in the cytosol. Acyl-CoA:2-acylglycerol O-acyltransferase, no gene assigned.
- H2O + 1,2-Diacyl-sn-glycerol -> fatty acid + 2-Acylglycerol in the cytosol. 1,2-Diacyl-sn-glycerol acylhydrolase, encoded by LIP10 [CAALFM_C109590CA] or LIP7 [CAALFM_CR09220CA] or LIP5 [CAALFM_C702830CA] or LIP8 [CAALFM_C703300CA] or LIP9 [CAALFM_C702880CA] or LIP4 [CAALFM_C604490WA] or LIP6 [CAALFM_C109600CA] or ATG15 [CAALFM_C601740CA].
- H2O + 2-Acylglycerol -> glycerol + fatty acid in the cytosol. 2-acylglycerol acylhydrolase, encoded by CAALFM_C109980CA or CAALFM_C702140WA.
- ATP + 1,2-Diacyl-sn-glycerol -> ADP + phosphatidate in the cytosol. ATP:1,2-diacylglycerol 3-phosphotransferase, no gene assigned.
- H2O + phosphatidate -> phosphate + Diacylglycerol in the cytosol. ry206YCM606, encoded by DPP1 [CAALFM_C111470CA] or DPP2 [CAALFM_C111640CA] or SMP2 [CAALFM_C201550WA] or DPP3 [CAALFM_C702500CA].
- Diacylglycerol + CDP-ethanolamine -> CMP + Phosphatidylethanolamine in the cytosol. ry382YCM606, encoded by CAALFM_C702690CA.
- S-adenosyl-L-methionine + Phosphatidylethanolamine -> S-adenosyl-L-homocysteine + phosphatidyl-N-methylethanolamine in the cytosol. ry350YCM606, encoded by OPI3 [CAALFM_C306570CA] or CHO2 [CAALFM_CR02540WA].
- 2 S-adenosyl-L-methionine + C30 Botryococcene <-> 2 S-adenosyl-L-homocysteine + 3,20-Dimethyl-1,2,21,22-tetradehydro-2,3,20,21-tetrahydrobotryococcene in the cytosol. S-adenosyl-L-methionine:botryococcene C-methyltransferase, no gene assigned.
- S-adenosyl-L-homocysteine + guaiacol -> S-adenosyl-L-methionine + catechol in the cytosol. S-Adenosyl-L-methionine:catechol O-methyltransferase, encoded by CAALFM_C704280CA.
- S-adenosyl-L-methionine + 2-polyprenyl-3-methyl-5-hydroxy-6-methoxy-1,4-benzoquinone -> S-adenosyl-L-homocysteine + Ubiquinone in the cytosol. r0513iAL1006R08781, encoded by COQ3 [CAALFM_C601840CA].
- H2O + S-adenosyl-L-homocysteine -> NH3 + S-Inosyl-L-homocysteine in the cytosol. S-Adenosyl-L-homocysteine aminohydrolase, no gene assigned.
- S-adenosyl-L-methionine + delta-tocopherol <-> S-adenosyl-L-homocysteine + beta-tocopherol in the cytosol. S-adenosyl-L-methionine:delta-tocopherol 5-O-methyltransferase, no gene assigned.
- S-adenosyl-L-methionine + 3-demethylubiquinol-7 <-> S-adenosyl-L-homocysteine + ubiquinol-7 in the cytosol. RXN9229MetaCyc, encoded by COQ3 [CAALFM_C601840CA].
- H2O + S-adenosyl-L-homocysteine -> L-homocysteine + adenosine in the cytosol. r0144YCM606R00192, encoded by SAH1 [CAALFM_C504270CA].
- L-serine + L-homocysteine -> H2O + L-cystathionine in the cytosol. r0309YCM606R01290, encoded by CYS4 [CAALFM_C101870CA].
- H2O + L-cystathionine -> pyruvate + L-homocysteine + NH3 in the cytosol. r0308YCM606R01286, encoded by CAALFM_C200390CA.
- acetone + pyruvic oxime <-> pyruvate + acetone-oxime in the cytosol. Pyruvate-oxime:acetone oximinotransferase, no gene assigned.
- H2O + 2-Hydroxy-4-hydroxymethylbenzalpyruvate <-> pyruvate + 2-Hydroxy-4-hydroxymethyl-benzaldehyde in the cytosol. rxn04743, encoded by ACO2 [CAALFM_CR05790CA].
- pyruvate + acetaldehyde <-> 4-hydroxy-2-oxopentanoate in the cytosol. 4-hydroxy-2-oxopentanoate pyruvate-lyase, no gene assigned.
- H2O + (2E)-2-hydroxypenta-2,4-dienoate <-> 4-hydroxy-2-oxopentanoate in the cytosol. RXN13458MetaCyc, no gene assigned.
- pyruvate + 2-aminoethylphosphonate <-> L-alanine + phosphonoacetaldehyde in the cytosol. (2-Aminoethyl)phosphonate:pyruvate aminotransferase, no gene assigned.
- ATP + L-alanine + poly(ribitol phosphate) <-> diphosphate + AMP + O-D-Alanyl-poly(ribitol phosphate) in the cytosol. D-Alanine:poly(ribitol phosphate) ligase (AMP-forming), no gene assigned.
- L-cysteine + [Enzyme]-cysteine <-> L-alanine + [Enzyme]-S-sulfanylcysteine in the cytosol. r670iLC915R07460, encoded by SPL1 [CAALFM_C700390WA].
- H2O + methionine-alanine dipeptide <-> L-methionine + L-alanine in the cytosol. RXN06985MetaCyc, no gene assigned.
- S-adenosyl-L-methionine + F- <-> L-methionine + 5'-deoxy-5'-fluoroadenosine in the cytosol. N24654614663RXNMetaCyc, no gene assigned.
- 7 ATP + 4 transfer RNA + 6 L-methionine -> 2 H2O + 8 diphosphate + AMP + 6 L-methionyl-tRNA(Met) in the cytosol. r872AORYZAE, encoded by MSM1 [CAALFM_C504650CA] or MES1 [CAALFM_C504700CA].
- 10-Formyltetrahydrofolate + L-methionyl-tRNA(Met) -> tetrahydrofolate + N-Formylmethionyl-tRNA in the cytosol. r0728YCM606R03940, encoded by FMT1 [CAALFM_C406070CA].
- H2O + L-methionine + Oxidized thioredoxin <-> Reduced thioredoxin + L-methionine S-oxide in the cytosol. L-methionine:oxidized-thioredoxin S-oxidoreductase, encoded by CAALFM_C602800WA.
- ADP + Reduced thioredoxin -> H2O + dADP + Oxidized thioredoxin in the cytosol. r0974YCM606R02017, encoded by RNR3 [CAALFM_CR05570CA] or RNR1 [CAALFM_C203160CA].
- ATP + dADP -> ADP + dATP in the cytosol. r0796YCM606R01137, encoded by YNK1 [CAALFM_C502890WA].
- dATP + D-Sorbitol -> dADP + D-Sorbitol 6-phosphate in the cytosol. dATP:D-hexose 6-phosphotransferase, encoded by HXK2 [CAALFM_CR04510WA].
- dATP + GMP <-> GDP + dADP in the cytosol. r0529YCM606, encoded by GUK1 [CAALFM_C503790WA].
- D-fructose + dATP -> D-fructose 6-phosphate + dADP in the cytosol. dATP:D-fructose 6-phosphotransferase, encoded by HXK2 [CAALFM_CR04510WA].
- D-Allulose 6-phosphate <-> D-fructose 6-phosphate in the cytosol. Allulose 6-phosphate epimerase, no gene assigned.
- D-fructose 6-phosphate + D-glyceraldehyde 3-phosphate <-> D-xylulose 5-phosphate + D-erythrose 4-phosphate in the cytosol. D-Fructose 6-phosphate:D-glyceraldehyde-3-phosphate glycolaldehyde, encoded by TKL1 [CAALFM_C108320WA].
- D-ribose 5-phosphate + D-xylulose 5-phosphate <-> D-glyceraldehyde 3-phosphate + sedoheptulose 7-phosphate in the cytosol. R29ANIGERR01641, encoded by TKL1 [CAALFM_C108320WA].
- Indoleglycerol phosphate <-> D-glyceraldehyde 3-phosphate + Indole in the cytosol. r913iLC915R02340, encoded by TRP5 [CAALFM_C406110CA].
- D-fructose 1,6-bisphosphate <-> Glycerone phosphate + D-glyceraldehyde 3-phosphate in the cytosol. D-Fructose-1,6-bisphosphate D-glyceraldehyde-3-phosphate-lyase, encoded by FBA1 [CAALFM_C401750CA].
- 5-dehydro-2-deoxy-D-gluconate 6-phosphate <-> Glycerone phosphate + 3-Oxopropanoate in the cytosol. N44614624629RXNMetaCyc, no gene assigned.